Kinetic measurements of one enzymatic reaction
Methanothermobacter thermautotrophicus: acetate---CoA ligase (EC 6.2.1.1). Source: Characterization of the Acyl Substrate Binding Pocket of Acetyl-CoA Synthetase (PMID 16981708).
  - forward direction
  values for mutant Trp416Gly, pH 7.5, 65.0 °C: Km(3-Methylvalerate) 0.0292 M, kcat(3-Methylvalerate) 0.67 s^-1, kcat/Km(3-Methylvalerate) 23 M^-1 s^-1

Reaction: ATP + Coenzyme A + 3-Methylvalerate <-> Diphosphate + AMP + 3-Methylvaleroyl-CoA (SABIO-RK)